Metipranolol Mechanism of Action (PW126012)

Organism: Homo sapiens
Category: Drug Action

Description:
Metipranolol is a cardioselective beta blocker. It can be administered orally, where it passes through hepatic portal circulation, and enters the bloodstream and travels to act on cardiomyocytes. In bronchial and vascular smooth muscle, metipranolol can compete with epinephrine for beta-2 adrenergic receptors. By competing with catecholamines for adrenergic receptors, it inhibits sympathetic stimulation of the heart. The reduction of neurotransmitters binding to beta receptor proteins in the heart inhibits adenylate cyclase type 1. Because adenylate cyclase type 1 typically activates cAMP synthesis, which in turn activates PKA production, which then activates SRC and nitric oxide synthase, its inhibition causes the inhibition of cAMP, PKA, SRC and nitric oxide synthase signaling. Following this chain of reactions, we see that the inhibition of nitric oxide synthase reduces nitric oxide production outside the cell which results in vasoconstriction. On a different end of this reaction chain, the inhibition of SRC in essence causes the activation of Caspase 3 and Caspase 9. This Caspase cascade leads to cell apoptosis. The net result of all these reactions is a decreased sympathetic effect on cardiac cells, causing the heart rate to slow and arterial blood pressure to lower; thus, metipranolol administration and binding reduces resting heart rate, cardiac output, afterload, blood pressure and orthostatic hypotension. By prolonging diastolic time, it can prevent re-infarction. One potentially less than desirable effect of non-selective beta blockers like metipranolol is the bronchoconstrictive effect exerted by antagonizing beta-2 adrenergic receptors in the lungs. Clinically, it is used to increase atrioventricular block to treat supraventricular dysrhythmias. Metipranolol also reduce sympathetic activity and is used to treat ocular hypertension or open-angle glaucoma.

Proteins:
Tropomyosin alpha-1 chain (TPM1, P09493); Tropomyosin beta chain (TPM2, P07951); Beta-1 adrenergic receptor (ADRB1, P08588); Ryanodine receptor 2 (RYR2, Q92736); cAMP-dependent protein kinase type I-alpha regulatory subunit (PRKAR1A, P10644); Sodium/calcium exchanger 1 (SLC8A1, P32418); Sarcoplasmic/endoplasmic reticulum calcium ATPase 2 (ATP2A2, P16615); cAMP-dependent protein kinase catalytic subunit alpha (PRKACA, P17612)

Compounds and other labels in the diagram:
Activation; Adenosine diphosphate; Adenosine triphosphate; Calcium; Epinephrine; Metipranolol; Phosphate; Propranolol; Sodium; Troponin; Water

References:
PMID 30000214, PMID 6120080